RBM7: pathway-derived functional interactions
Reactome functional interaction network. Organism: Homo sapiens.

RBM7 acts on [catalysis, shared input] CCAR1, CDC40, CHERP, DDX42, DDX46, DHX15, DNAJC8, PHF5A, PPP1R8, PUF60, RBM17, RBM5, SF3A1, SF3A2, SF3A3, SF3B1, SF3B2, SF3B3, SF3B4, SF3B5, SF3B6, SMNDC1, SNRPA1, SNRPB2, SNRPN, TCERG1, U2SURP.
RBM7 acts on and is acted on by [catalysis, same complex, shared input] SNRPB, SNRPD1, SNRPD2, SNRPD3, SNRPE, SNRPF, SNRPG.
RBM7 is functionally linked, without direction, to [same complex, shared input] C1D, DDX5, DHX9, DIS3, EXOSC1, EXOSC10, EXOSC2, EXOSC3, EXOSC4, EXOSC5, EXOSC6, EXOSC7, EXOSC8, EXOSC9, FUS, GTF2F1, GTF2F2, H3-3A, H3C1, H3C15, H4C1, HNRNPA1, HNRNPA2B1, HNRNPA3, HNRNPC, HNRNPD, HNRNPF, HNRNPH1, HNRNPH2, HNRNPK, HNRNPL, HNRNPM, HNRNPR, HNRNPU, HTATSF1, LUC7L3, MPHOSPH6, MPHOSPH8, NCBP1, NCBP2, PCBP1, PCBP2, POLR2A, POLR2B, POLR2C, POLR2D, POLR2E, POLR2F, POLR2G, POLR2H, POLR2I, POLR2J, POLR2K, POLR2L, PPHLN1, PRPF40A, PTBP1, RBM10, RBM25, RBM39, RBMX, SF1, SNRNP70, SNRPA, SNRPC, SRRM2, SRRT, SRSF1, SRSF10, SRSF11, SRSF12, SRSF2, SRSF3, SRSF4, SRSF5, SRSF6, SRSF7, SRSF8, SRSF9, SUGP1, TASOR, TRA2B, U2AF1, U2AF1L4, U2AF2, YBX1, ZC3H18, ZC3H4.
RBM7 is functionally linked, without direction, to [same complex] MTREX, ZCCHC8.
RBM7 is functionally linked, without direction, to [shared input] WDR82.